JWS Online model smallbone18-user-5

|---|
| Id | Name | Spatial dimensions | Size | |
|---|---|---|---|---|
| | — | 3.0 | 1.0 |
| Id | Name | Initial quantity | Compartment | Fixed | |
|---|---|---|---|---|---|
| ACE | — | 223.000253398294 | | ✔ | |
| ADP | — | 1.29 | | ✘ |
|
| AMP | — | 0.44 | | ✘ |
|
| ATP | — | 4.29 | | ✘ |
|
| AcAld | — | 0.178140579850657 | | ✘ |
|
| BPG | — | 0.000736873499865602 | | ✘ |
|
| DHAP | — | 1.1613768527467 | | ✘ |
|
| EtOH | — | 221.890311417536 | | ✔ |
|
| F16bP | — | 4.58321859006931 | | ✘ |
|
| F6P | — | 0.235441221891221 | | ✘ |
|
| G1P | — | 0.539248506344921 | | ✘ |
|
| G3P | — | 0.274002929191284 | | ✘ |
|
| G6P | — | 0.772483203645216 | | ✘ |
|
| GAP | — | 0.315891028770503 | | ✘ |
|
| GLC | — | 6.28000179338242 | | ✘ |
|
| GLCx | — | 74.0 | | ✔ |
|
| GLY | — | 0.15 | | ✔ |
|
| NAD | — | 1.50329030201531 | | ✘ |
|
| NADH | — | 0.0867096979846952 | | ✘ |
|
| P2G | — | 0.0677379081099344 | | ✘ |
|
| P3G | — | 0.469825011134444 | | ✘ |
|
| PEP | — | 0.610005413358042 | | ✘ |
|
| PYR | — | 2.10847140717419 | | ✘ |
|
| SUC | — | 0.0 | | ✔ |
|
| T6P | — | 0.02 | | ✘ |
|
| TRH | — | 0.0153878853696526 | | ✔ |
|
| UDG | — | 0.467246194874247 | | ✘ |
|
| UDP | — | 0.2815 | | ✘ |
|
| UTP | — | 0.6491 | | ✘ |
|

| Definition |
|---|
| Id | Name | Objective coefficient | Reaction Equation and Kinetic Law | Flux bounds | |
|---|---|---|---|---|---|
| ADHADH1 | — | AcAld + NADH = NAD + EtOH ADH1 * ADHADH1kcat * (-(EtOH * NAD / (ADHADH1Kacald * ADHADH1Kinadh * KeqADH)) + AcAld * NADH / (ADHADH1Kacald * ADHADH1Kinadh)) / (1 + ADHADH1Knad * EtOH / (ADHADH1Ketoh * ADHADH1Kinad) + ADHADH1Knadh * AcAld / (ADHADH1Kacald * ADHADH1Kinadh) + NAD / ADHADH1Kinad + EtOH * NAD / (ADHADH1Ketoh * ADHADH1Kinad) + ADHADH1Knadh * AcAld * NAD / (ADHADH1Kacald * ADHADH1Kinad * ADHADH1Kinadh) + EtOH * AcAld * NAD / (ADHADH1Ketoh * ADHADH1Kiacald * ADHADH1Kinad) + NADH / ADHADH1Kinadh + ADHADH1Knad * EtOH * NADH / (ADHADH1Ketoh * ADHADH1Kinad * ADHADH1Kinadh) + AcAld * NADH / (ADHADH1Kacald * ADHADH1Kinadh) + EtOH * AcAld * NADH / (ADHADH1Kacald * ADHADH1Kietoh * ADHADH1Kinadh)) |
|
||
| ADHADH5 | — | AcAld + NADH = NAD + EtOH ADH5 * ADHADH5kcat * (-(EtOH * NAD / (ADHADH5Kacald * ADHADH5Kinadh * KeqADH)) + AcAld * NADH / (ADHADH5Kacald * ADHADH5Kinadh)) / (1 + ADHADH5Knad * EtOH / (ADHADH5Ketoh * ADHADH5Kinad) + ADHADH5Knadh * AcAld / (ADHADH5Kacald * ADHADH5Kinadh) + NAD / ADHADH5Kinad + EtOH * NAD / (ADHADH5Ketoh * ADHADH5Kinad) + ADHADH5Knadh * AcAld * NAD / (ADHADH5Kacald * ADHADH5Kinad * ADHADH5Kinadh) + EtOH * AcAld * NAD / (ADHADH5Ketoh * ADHADH5Kiacald * ADHADH5Kinad) + NADH / ADHADH5Kinadh + ADHADH5Knad * EtOH * NADH / (ADHADH5Ketoh * ADHADH5Kinad * ADHADH5Kinadh) + AcAld * NADH / (ADHADH5Kacald * ADHADH5Kinadh) + EtOH * AcAld * NADH / (ADHADH5Kacald * ADHADH5Kietoh * ADHADH5Kinadh)) |
|
||
| AK | — | {2.0}ADP = AMP + ATP AKk * (pow(ADP, 2) - AMP * ATP / AKKeq) |
|
||
| ATPase | — | ATP = ADP ATPaseVmax * ATP / (ATPaseKatp * (1 + ATP / ATPaseKatp)) |
|
||
| ENOENO1 | — | P2G = PEP ENO1 * ENOENO1kcat * (P2G / ENOENO1Kp2g - PEP / (ENOENO1Kp2g * KeqENO)) / (1 + P2G / ENOENO1Kp2g + PEP / ENOENO1Kpep) |
|
||
| ENOENO2 | — | P2G = PEP ENO2 * ENOENO2kcat * (P2G / ENOENO2Kp2g - PEP / (ENOENO2Kp2g * KeqENO)) / (1 + P2G / ENOENO2Kp2g + PEP / ENOENO2Kpep) |
|
||
| FBA | — | F16bP = DHAP + GAP FBA1 * FBAkcat * (F16bP / FBAKf16bp - DHAP * GAP / (FBAKeq * FBAKf16bp)) / (1 + DHAP / FBAKdhap + F16bP / FBAKf16bp + GAP / FBAKgap + DHAP * GAP / (FBAKdhap * FBAKgap) + F16bP * GAP / (FBAKf16bp * FBAKigap)) |
|
||
| GPD | GPD | DHAP + NADH = G3P + NAD GPDVmax * (-(G3P * NAD / GPDKeq) + DHAP * NADH) / (GPDKdhap * GPDKnadh * (1 + ADP / GPDKadp + ATP / GPDKatp + F16bP / GPDKfbp) * (1 + DHAP / GPDKdhap + G3P / GPDKg3p) * (1 + NAD / GPDKnad + NADH / GPDKnadh)) |
|
||
| GPM | — | P3G = P2G GPM1 * GPMkcat * (-(P2G / (GPMKeq * GPMKp3g)) + P3G / GPMKp3g) / (1 + P2G / GPMKp2g + P3G / GPMKp3g) |
|
||
| GPP | — | G3P = GLY GPPVmax * G3P / (GPPKg3p * (1 + G3P / GPPKg3p)) |
|
||
| HXKGLK1 | — | ATP + GLC = ADP + G6P GLK1 * HXKGLK1kcat * (-(ADP * G6P / (HXKGLK1Katp * HXKGLK1Kglc * KeqHXK)) + ATP * GLC / (HXKGLK1Katp * HXKGLK1Kglc)) / ((1 + ADP / HXKGLK1Kadp + ATP / HXKGLK1Katp) * (1 + G6P / HXKGLK1Kg6p + GLC / HXKGLK1Kglc)) |
|
||
| HXKHXK1 | HXKHXK1 | ATP + GLC = ADP + G6P HXK1 * HXKHXK1kcat * (-(ADP * G6P / (HXKHXK1Katp * HXKHXK1Kglc * KeqHXK)) + ATP * GLC / (HXKHXK1Katp * HXKHXK1Kglc)) / ((1 + ADP / HXKHXK1Kadp + ATP / HXKHXK1Katp) * (1 + G6P / HXKHXK1Kg6p + GLC / HXKHXK1Kglc + T6P / HXKHXK1Kit6p)) |
|
||
| HXKHXK2 | HXKHXK2 | ATP + GLC = ADP + G6P HXK2 * HXKHXK2kcat * (-(ADP * G6P / (HXKHXK2Katp * HXKHXK2Kglc * KeqHXK)) + ATP * GLC / (HXKHXK2Katp * HXKHXK2Kglc)) / ((1 + ADP / HXKHXK2Kadp + ATP / HXKHXK2Katp) * (1 + G6P / HXKHXK2Kg6p + GLC / HXKHXK2Kglc + T6P / HXKHXK2Kit6p)) |
|
||
| HXT | — | GLCx = GLC HXTVmax * (GLCx - GLC) / (HXTKglc * (1 + GLCx / HXTKglc + GLC / HXTKglc + GLCx * HXTKi * GLC / pow(HXTKglc, 2))) |
|
||
| PDCPDC1 | — | PYR = AcAld PDC1 * PDCPDC1kcat * PYR / (PDCPDC1Kpyr * (1 + PYR / PDCPDC1Kpyr)) |
|
||
| PDCPDC5 | — | PYR = AcAld PDC5 * PDCPDC5kcat * PYR / (PDCPDC5Kpyr * (1 + PYR / PDCPDC5Kpyr)) |
|
||
| PDCPDC6 | — | PYR = AcAld PDC6 * PDCPDC6kcat * PYR / (PDCPDC6Kpyr * (1 + PYR / PDCPDC6Kpyr)) |
|
||
| PFK | PFK | ATP + F6P = ADP + F16bP PFKgR * PFKkcat * (PFK1 + PFK2 - abs(PFK1 - PFK2)) * ATP * (1 - ADP * F16bP / (PFKKeq * ATP * F6P)) * F6P * (1 + ADP / PFKKadp + ATP / PFKKatp + F16bP / PFKKf16 + PFKgR * ADP * F16bP / (PFKKadp * PFKKf16) + F6P / PFKKf6p + PFKgR * ATP * F6P / (PFKKatp * PFKKf6p)) / (2 * PFKKatp * PFKKf6p * (PFKL0 * pow(1 + PFKCamp * AMP / PFKKamp, 2) * pow(1 + PFKCatp * ATP / PFKKatp, 2) * pow(1 + PFKCiatp * ATP / PFKKiatp, 2) * pow(1 + F26bP * PFKCf26 / PFKKf26 + PFKCf16 * F16bP / PFKKf16, 2) / (pow(1 + AMP / PFKKamp, 2) * pow(1 + ATP / PFKKiatp, 2) * pow(1 + F26bP / PFKKf26 + F16bP / PFKKf16, 2)) + pow(1 + ADP / PFKKadp + ATP / PFKKatp + F16bP / PFKKf16 + PFKgR * ADP * F16bP / (PFKKadp * PFKKf16) + F6P / PFKKf6p + PFKgR * ATP * F6P / (PFKKatp * PFKKf6p), 2))) |
|
||
| PGI | — | G6P = F6P PGI1 * PGIkcat * (-(F6P / (PGIKeq * PGIKg6p)) + G6P / PGIKg6p) / (1 + F6P / PGIKf6p + G6P / PGIKg6p) |
|
||
| PGK | — | ADP + BPG = ATP + P3G PGK1 * PGKkcat * pow(ADP / PGKKadp, -1 + PGKnHadp) * (ADP * BPG / (PGKKadp * PGKKbpg) - ATP * P3G / (PGKKadp * PGKKbpg * PGKKeq)) / ((1 + pow(ADP / PGKKadp, PGKnHadp) + ATP / PGKKatp) * (1 + BPG / PGKKbpg + P3G / PGKKp3g)) |
|
||
| PGM | — | G6P = G1P PGMVmax * (-(G1P / (PGMKeq * PGMKg6p)) + G6P / PGMKg6p) / (1 + G1P / PGMKg1p + G6P / PGMKg6p) |
|
||
| PYKCDC19 | PYKCDC19 | ADP + PEP = ATP + PYR CDC19 * PYKCDC19kcat * (ADP * PEP - ATP * PYR / KeqPYK) / (PYKCDC19Kadp * PYKCDC19Kpep * (1 + ADP / PYKCDC19Kadp + ATP / PYKCDC19Katp) * (1 + PYKCDC19L0 * (1 + ATP / PYKCDC19Kiatp) / (1 + F16bP / PYKCDC19Kf16p) + PEP / PYKCDC19Kpep + PYR / PYKCDC19Kpyr)) |
|
||
| PYKPYK2 | PYKPYK2 | ADP + PEP = ATP + PYR PYK2 * PYKPYK2kcat * (ADP * PEP - ATP * PYR / KeqPYK) / (PYKPYK2Kadp * PYKPYK2Kpep * (1 + ADP / PYKPYK2Kadp + ATP / PYKPYK2Katp) * (1 + PYKPYK2L0 * (1 + ATP / PYKPYK2Kiatp) / (1 + F16bP / PYKPYK2Kf16p) + PEP / PYKPYK2Kpep + PYR / PYKPYK2Kpyr)) |
|
||
| TDHTDH1 | — | GAP + NAD = BPG + NADH TDH1 * TDHTDH1kcat * (GAP * NAD / (TDHTDH1Kgap * TDHTDH1Knad) - BPG * NADH / (KeqTDH * TDHTDH1Kgap * TDHTDH1Knad)) / ((1 + BPG / TDHTDH1Kbpg + GAP / TDHTDH1Kgap) * (1 + NAD / TDHTDH1Knad + NADH / TDHTDH1Knadh)) |
|
||
| TDHTDH2 | — | GAP + NAD = BPG + NADH TDH2 * TDHTDH2kcat * (GAP * NAD / (TDHTDH2Kgap * TDHTDH2Knad) - BPG * NADH / (KeqTDH * TDHTDH2Kgap * TDHTDH2Knad)) / ((1 + BPG / TDHTDH2Kbpg + GAP / TDHTDH2Kgap) * (1 + NAD / TDHTDH2Knad + NADH / TDHTDH2Knadh)) |
|
||
| TDHTDH3 | — | GAP + NAD = BPG + NADH TDH3 * TDHTDH3kcat * (GAP * NAD / (TDHTDH3Kgap * TDHTDH3Knad) - BPG * NADH / (KeqTDH * TDHTDH3Kgap * TDHTDH3Knad)) / ((1 + BPG / TDHTDH3Kbpg + GAP / TDHTDH3Kgap) * (1 + NAD / TDHTDH3Knad + NADH / TDHTDH3Knadh)) |
|
||
| TPI | — | DHAP = GAP TPI1 * TPIkcat * (DHAP - GAP / TPIKeq) / (TPIKdhap * (1 + DHAP / TPIKdhap + GAP * (1 + pow(GAP, 4) / pow(TPIKigap, 4)) / TPIKgap)) |
|
||
| TPP | — | T6P = TRH TPPVmax * T6P / (TPPKt6p * (1 + T6P / TPPKt6p)) |
|
||
| TPS | — | G6P + UDG = T6P + UDP TPSVmax * G6P * UDG / (TPSKg6p * TPSKudg * (1 + G6P / TPSKg6p) * (1 + UDG / TPSKudg)) |
|
||
| UGP | — | G1P + UTP = UDG UGPVmax * G1P * UTP / (UGPKg1p * UGPKutp * (UGPKiutp / UGPKutp + G1P / UGPKg1p + UGPKiutp * UDG / (UGPKiudg * UGPKutp) + G1P * UDG / (UGPKg1p * UGPKiudg) + UTP / UGPKutp + G1P * UTP / (UGPKg1p * UGPKutp))) |
|
||
| acetatebranch | — | AcAld + NAD = NADH + ACE acetatebranchk * AcAld * NAD |
|
||
| succinatebranch | — | PYR + {3.0}NAD = {0.75}SUC + {3.0}NADH succinatebranchk * NAD * PYR |
|
||
| udptoutp | — | ATP + UDP = ADP + UTP udptoutpk * ATP * UDP |
|
| Id | Value | |
|---|---|---|
| ADH1 | 0.163908510928009 |
|
| ADH5 | 0.00424998422487687 |
|
| ADHADH1Kacald | 0.4622 |
|
| ADHADH1Ketoh | 17.0 |
|
| ADHADH1Kiacald | 1.1 |
|
| ADHADH1Kietoh | 90.0 |
|
| ADHADH1Kinad | 0.92 |
|
| ADHADH1Kinadh | 0.031 |
|
| ADHADH1Knad | 0.17 |
|
| ADHADH1Knadh | 0.11 |
|
| ADHADH1kcat | 176.0 |
|
| ADHADH5Kacald | 1.11 |
|
| ADHADH5Ketoh | 17.0 |
|
| ADHADH5Kiacald | 1.1 |
|
| ADHADH5Kietoh | 90.0 |
|
| ADHADH5Kinad | 0.92 |
|
| ADHADH5Kinadh | 0.031 |
|
| ADHADH5Knad | 0.17 |
|
| ADHADH5Knadh | 0.11 |
|
| ADHADH5kcat | 0.0 |
|
| AKKeq | 0.45 |
|
| AKk | 0.75 |
|
| ATPaseKatp | 3.0 |
|
| ATPaseVmax | 6.16 |
|
| CDC19 | 2.0483901071712 |
|
| ENO1 | 0.686371954155832 |
|
| ENO2 | 1.97444629317817 |
|
| ENOENO1Kp2g | 0.043 |
|
| ENOENO1Kpep | 0.5 |
|
| ENOENO1kcat | 7.6 |
|
| ENOENO2Kp2g | 0.104 |
|
| ENOENO2Kpep | 0.5 |
|
| ENOENO2kcat | 19.87 |
|
| EXTERNAL | 0.0 |
|
| F26bP | 0.003 |
|
| FBA1 | 1.33839465704882 |
|
| FBAKdhap | 2.0 |
|
| FBAKeq | 0.069 |
|
| FBAKf16bp | 0.4507 |
|
| FBAKgap | 2.4 |
|
| FBAKigap | 10.0 |
|
| FBAkcat | 4.139 |
|
| GLK1 | 0.0450869624419226 |
|
| GPD1 | 0.00683511177089872 |
|
| GPD2 | 0.000793405666424228 |
|
| GPDKadp | 2.0 |
|
| GPDKatp | 0.73 |
|
| GPDKdhap | 0.54 |
|
| GPDKeq | 10000.0 |
|
| GPDKfbp | 4.8 |
|
| GPDKg3p | 1.2 |
|
| GPDKnad | 0.93 |
|
| GPDKnadh | 0.023 |
|
| GPDVmax | 0.783333333333333 |
|
| GPM1 | 0.73000029889707 |
|
| GPMKeq | 0.19 |
|
| GPMKp2g | 1.41 |
|
| GPMKp3g | 1.2 |
|
| GPMkcat | 400.0 |
|
| GPPKg3p | 3.5 |
|
| GPPVmax | 0.883333333333333 |
|
| HOR2 | 0.0054734695639756 |
|
| HXK1 | 0.0167807457149784 |
|
| HXK2 | 0.0613313539705155 |
|
| HXKGLK1Kadp | 0.23 |
|
| HXKGLK1Katp | 0.865 |
|
| HXKGLK1Kg6p | 30.0 |
|
| HXKGLK1Kglc | 0.0106 |
|
| HXKGLK1kcat | 0.0721 |
|
| HXKHXK1Kadp | 0.23 |
|
| HXKHXK1Katp | 0.293 |
|
| HXKHXK1Kg6p | 30.0 |
|
| HXKHXK1Kglc | 0.15 |
|
| HXKHXK1Kit6p | 0.2 |
|
| HXKHXK1kcat | 10.2 |
|
| HXKHXK2Kadp | 0.23 |
|
| HXKHXK2Katp | 0.195 |
|
| HXKHXK2Kg6p | 30.0 |
|
| HXKHXK2Kglc | 0.2 |
|
| HXKHXK2Kit6p | 0.04 |
|
| HXKHXK2kcat | 63.1 |
|
| HXTKglc | 0.9 |
|
| HXTKi | 0.91 |
|
| HXTVmax | 3.35 |
|
| KeqADH | 14492.7536231884 |
|
| KeqENO | 6.7 |
|
| KeqHXK | 2000.0 |
|
| KeqPYK | 6500.0 |
|
| KeqTDH | 0.00533412710224736 |
|
| NA | 602214000000000000000 |
|
| PDC1 | 1.06781077822834 |
|
| PDC5 | 0.0123547443267676 |
|
| PDC6 | 0.00654086421106118 |
|
| PDCPDC1Kpyr | 8.5 |
|
| PDCPDC1kcat | 12.14 |
|
| PDCPDC5Kpyr | 7.08 |
|
| PDCPDC5kcat | 10.32 |
|
| PDCPDC6Kpyr | 2.92 |
|
| PDCPDC6kcat | 9.21 |
|
| PFK1 | 0.0467850299063124 |
|
| PFK2 | 0.0390366215332091 |
|
| PFKCamp | 0.0845 |
|
| PFKCatp | 3.0 |
|
| PFKCf16 | 0.397 |
|
| PFKCf26 | 0.0174 |
|
| PFKCiatp | 100.0 |
|
| PFKKadp | 1.0 |
|
| PFKKamp | 0.0995 |
|
| PFKKatp | 0.71 |
|
| PFKKeq | 800.0 |
|
| PFKKf16 | 0.111 |
|
| PFKKf26 | 0.000682 |
|
| PFKKf6p | 0.1 |
|
| PFKKiatp | 0.65 |
|
| PFKL0 | 0.66 |
|
| PFKgR | 5.12 |
|
| PFKkcat | 209.6 |
|
| PGI1 | 0.1382907072901 |
|
| PGIKeq | 0.29 |
|
| PGIKf6p | 0.307 |
|
| PGIKg6p | 1.0257 |
|
| PGIkcat | 487.36 |
|
| PGK1 | 0.257656912658955 |
|
| PGKKadp | 0.2 |
|
| PGKKatp | 1.99 |
|
| PGKKbpg | 0.003 |
|
| PGKKeq | 3200.0 |
|
| PGKKp3g | 4.58 |
|
| PGKkcat | 58.6 |
|
| PGKnHadp | 2.0 |
|
| PGM1 | 0.00326229546307459 |
|
| PGM2 | 0.00125868877176552 |
|
| PGMKeq | 0.1667 |
|
| PGMKg1p | 0.023 |
|
| PGMKg6p | 0.05 |
|
| PGMVmax | 0.12762 |
|
| PYK2 | 0.00606993527217899 |
|
| PYKCDC19Kadp | 0.243 |
|
| PYKCDC19Katp | 1.5 |
|
| PYKCDC19Kf16p | 0.2 |
|
| PYKCDC19Kiatp | 9.3 |
|
| PYKCDC19Kpep | 0.281 |
|
| PYKCDC19Kpyr | 21.0 |
|
| PYKCDC19L0 | 100.0 |
|
| PYKCDC19kcat | 20.146 |
|
| PYKPYK2Kadp | 0.3 |
|
| PYKPYK2Katp | 1.5 |
|
| PYKPYK2Kf16p | 0.2 |
|
| PYKPYK2Kiatp | 9.3 |
|
| PYKPYK2Kpep | 0.19 |
|
| PYKPYK2Kpyr | 21.0 |
|
| PYKPYK2L0 | 100.0 |
|
| PYKPYK2kcat | 0.0 |
|
| RHR2 | 0.0511804773718313 |
|
| TDH1 | 0.350864642801396 |
|
| TDH2 | 0.0 |
|
| TDH3 | 4.20440474648547 |
|
| TDHTDH1Kbpg | 0.0098 |
|
| TDHTDH1Kgap | 0.495 |
|
| TDHTDH1Knad | 0.09 |
|
| TDHTDH1Knadh | 0.06 |
|
| TDHTDH1kcat | 19.12 |
|
| TDHTDH2Kbpg | 0.0098 |
|
| TDHTDH2Kgap | 0.77 |
|
| TDHTDH2Knad | 0.09 |
|
| TDHTDH2Knadh | 0.06 |
|
| TDHTDH2kcat | 8.633 |
|
| TDHTDH3Kbpg | 0.909 |
|
| TDHTDH3Kgap | 0.423 |
|
| TDHTDH3Knad | 0.09 |
|
| TDHTDH3Knadh | 0.06 |
|
| TDHTDH3kcat | 18.162 |
|
| TPI1 | 0.294357819645508 |
|
| TPIKdhap | 6.454 |
|
| TPIKeq | 0.045 |
|
| TPIKgap | 5.25 |
|
| TPIKigap | 35.1 |
|
| TPIkcat | 564.38 |
|
| TPPKt6p | 0.5 |
|
| TPPVmax | 2.33999999999999 |
|
| TPS1 | 0.00339248174237065 |
|
| TPS2 | 0.00265985181347494 |
|
| TPSKg6p | 3.8 |
|
| TPSKudg | 0.886 |
|
| TPSVmax | 0.49356 |
|
| UGP1 | 0.00620211419860714 |
|
| UGPKg1p | 0.32 |
|
| UGPKiudg | 0.0035 |
|
| UGPKiutp | 0.11 |
|
| UGPKutp | 0.11 |
|
| UGPVmax | 13.2552 |
|
| acetatebranchk | 0.00554339592436782 |
|
| cell | 1.0 |
|
| energycharge | 0.0 |
|
| extracellular | 1.0 |
|
| fitconc | 0.0 |
|
| succinatebranchk | 0.0 |
|
| sumAXP | 6.02 |
|
| sumNAD | 1.59 |
|
| sumPXG | 0.0 |
|
| sumUXP | 1.39784619487425 |
|
| udptoutpk | 0.0745258294103764 |
|
| volume | 0.000000000000005 |
|
| Id | Value | Reaction |
|---|
| Definition | |
|---|---|
| sumPXG = P2G + P3G |
|
| energycharge = (ADP / 2.0 + ATP) / sumAXP |
|
| fitconc = sqrt(pow(1.0 - NA * sumPXG * volume / 1618640.0, 2.0) + pow(1.0 - NA * volume * DHAP / 3496987.0, 2.0) + pow(1.0 - NA * volume * F16bP / 13800392.0, 2.0) + pow(1.0 - NA * volume * F6P / 708930.0, 2.0) + pow(1.0 - NA * volume * G6P / 2326001.0, 2.0) + pow(1.0 - NA * volume * GAP / 951170.0, 2.0) + pow(1.0 - NA * volume * GLC / 18909525.0, 2.0) + pow(1.0 - NA * volume * PEP / 1836769.0, 2.0) + pow(1.0 - NA * volume * PYR / 6348755.0, 2.0)) / 3.0 |
|
| Definition |
|---|
| Definition |
|---|
| Definition |
|---|
| Trigger | Assignments |
|---|